# YM-202074
Type: synthetic organic

Targets:
mGlu1 receptor [Grm1] (allosteric modulator, negative; pIC50 8.1; rat; PMID 18164695)
mGlu1 receptor [Grm1] (allosteric modulator, negative; pKi 7.7; rat; PMID 18164695)